EC 3.6.3.15: Na+-transporting two-sector ATPase (BRENDA)
Reaction: ATP + H2O + Na+/in = ADP + phosphate + Na+/out
Class: Hydrolases > Acting on acid anhydrides > Acting on acid anhydrides to catalyse transmembrane movement of substances
Synonyms: A1AO ATP synthase, ATP synthase, F-type ATP synthase, F1FO-ATPase, KPA1, Lipid-binding protein, Na+ /H+ exchanger 3, Na+ pump, Na+ V-ATPase, Na+-ATPase, Na+-translocating ATPase, Na+-translocating F1FO-ATPase, Na+-translocating V-ATPase, Na+-transporting P-type ATPase, Na+-transporting V-ATPase, Na+/H+ antiporter, Na+/H+ exchanger 3, Na+/H+ exchanger protein, NHE, NHE1, NHE2, NHE3, Ntp, SLC9A3, sodium ion-pumping adenosine triphosphatase, V-ATPase, V-type Na+-ATPase, vacuolar Na+-translocating ATPase, vacuolar-type Na+-ATPase, vacuolar-type Na+-translocating ATPase, vacuole-type ATPase